Organism: Pseudomonas aeruginosa PAO1
Location: Outer Membrane Vesicle
General function: cellular protein metabolic process, translation
Specific function: structural constituent of ribosome

## Gene Ontology
Component: ribosome
Function: structural constituent of ribosome
Process: cellular protein metabolic process; translation

Protein: 50S ribosomal protein L14 (rplN, PA4253)